Organism: Homo sapiens

Receptors in cell-cell communication lists:
GRIA1 (Glutamate receptor 1): listed by CellPhoneDB v5; Signaling by Glutamate; ligand-receptor
GRIA2 (Glutamate receptor 2): listed by CellPhoneDB v5; Signaling by Glutamate; ligand-receptor
GRIA3 (Glutamate receptor 3): listed by CellPhoneDB v5; Signaling by Glutamate; ligand-receptor
GRIA4 (Glutamate receptor 4): listed by CellPhoneDB v5; Signaling by Glutamate; ligand-receptor
GRIK1 (Glutamate receptor ionotropic, kainate 1): listed by CellPhoneDB v5; Signaling by Glutamate; ligand-receptor
GRIK1+GRIK4: listed by CellPhoneDB v5; Signaling by Glutamate; ligand-receptor
GRIK1+GRIK5: listed by CellPhoneDB v5; Signaling by Glutamate; ligand-receptor
GRIK2 (Glutamate receptor ionotropic, kainate 2): listed by CellPhoneDB v5; Signaling by Glutamate; ligand-receptor
GRIK2+GRIK4: listed by CellPhoneDB v5; Signaling by Glutamate; ligand-receptor
GRIK2+GRIK5: listed by CellPhoneDB v5; Signaling by Glutamate; ligand-receptor
GRIK3 (Glutamate receptor ionotropic, kainate 3): listed by CellPhoneDB v5; Signaling by Glutamate; ligand-receptor
GRIK3+GRIK4: listed by CellPhoneDB v5; Signaling by Glutamate; ligand-receptor
GRIK3+GRIK5: listed by CellPhoneDB v5; Signaling by Glutamate; ligand-receptor
GRIN1+GRIN2A: listed by CellPhoneDB v5; Signaling by Glutamate; ligand-receptor
GRIN1+GRIN2B: listed by CellPhoneDB v5; Signaling by Glutamate; ligand-receptor
GRIN1+GRIN2C: listed by CellPhoneDB v5; Signaling by Glutamate; ligand-receptor
GRIN1+GRIN2D: listed by CellPhoneDB v5; Signaling by Glutamate; ligand-receptor
GRM1 (Metabotropic glutamate receptor 1): listed by CellPhoneDB v5; Signaling by Glutamate; ligand-receptor
GRM2 (Metabotropic glutamate receptor 2): listed by CellPhoneDB v5; Signaling by Glutamate; ligand-receptor
GRM3 (Metabotropic glutamate receptor 3): listed by CellPhoneDB v5; Signaling by Glutamate; ligand-receptor
GRM4 (Metabotropic glutamate receptor 4): listed by CellPhoneDB v5; Signaling by Glutamate; ligand-receptor
GRM5 (Metabotropic glutamate receptor 5): listed by CellPhoneDB v5; Signaling by Glutamate; ligand-receptor
GRM6 (Metabotropic glutamate receptor 6): listed by CellPhoneDB v5; Signaling by Glutamate; ligand-receptor
GRM7 (Metabotropic glutamate receptor 7): listed by CellPhoneDB v5; Signaling by Glutamate; ligand-receptor
GRM8 (Metabotropic glutamate receptor 8): listed by CellPhoneDB v5; Signaling by Glutamate; ligand-receptor

Ligand: Glutamate (made or released through SLC1A6+GLS)